Phosphatidylethanolamine (PE) biosynthesis, Kennedy pathway (Dmel)
GO-CAM causal activity model. Organism: Drosophila melanogaster.
Gene products: Pect, bbc, eas

Activities:
1. ethanolamine kinase activity, enabled by eas [direct assay: PMID 7923374]
   ethanolaminium(1+) => O-phosphonatoethanaminium(1-) [PMID 7923374]
   occurs in: cytoplasm [GO_REF:0000024]
   part of: phosphatidylethanolamine biosynthetic process [PMID 20379606]
2. ethanolamine-phosphate cytidylyltransferase activity, enabled by Pect [direct assay: PMID 33064773]
   O-phosphonatoethanaminium(1-) => CDP-ethanolamine(1-) [PMID 33064773]
   occurs in: cytosol [PMID 33064773]
   part of: phosphatidylethanolamine biosynthetic process [PMID 33064773]
3. ethanolaminephosphotransferase activity, enabled by bbc [sequence similarity: GO_REF:0000024]
   CDP-ethanolamine(1-) => 1,2-diacyl-sn-glycero-3-phosphoethanolamine zwitterion (located in endoplasmic reticulum membrane) [GO_REF:0000024]
   occurs in: endoplasmic reticulum membrane [PMID 23449981]
   part of: phosphatidylethanolamine biosynthetic process [GO_REF:0000024]